Level of organisation: Organ
Organ: brain
Component: process abnormal nervous system physiology (MP:0003633), action abnormal
Upstream events: Altered, Neuroanatomy
Downstream events: Cognitive function, decreased
Taxa (evidence): rat (high)

Name: Altered, Neurophysiology
Key event 192, AOP-Wiki

Part of:
- XX Inhibition of Sodium Iodide Symporter and Subsequent Adverse Neurodevelopmental Outcomes in Mammals (AOP 65, as key event)

How it works:
Discrete parts of nerve cells, single neurons, simple circuits, and complex brain systems have been used to evaluate the impact of thyroid disruption on brain function. The nervous system functions as a highly integrated and organized communication and information processing network. Neurons transmit and receive information from sensory and motor organs, but the largest number of neuronal connections is with other neurons. This is largely accomplished by chemical transmission across the synaptic cleft, the space where the specialized ending of the presynaptic axon terminus of the transmitting neuron meets the specialized postsynaptic region of the neuron that is receiving that information. Activation of the presynaptic neuron to produce an action potential causes the release of neurotransmitter substances into the synaptic cleft. Most of the released neurotransmitters bind with molecules at receptors on the dendrites of the postsynaptic neuron. The chemical signal is then transduced back into an electrical impulse which travels in the receiving neuron and if of sufficient magnitude, fires the neuron, and the signal is transduced once again to a chemical signal in the next neuron along the pathway. The scale of neurophysiological techniques that can be used ranges along a broad continuum from the very small (e.g., individual ion channel fluxes) to the very large anatomical pathways (e.g., electroencephalograms) in both in vitro and in vivo preparations.
A number of studies on TH and brain function have incorporated field potentials in the hippocampus, an area critical for certain forms of learning and memory, to probe functional integrity after TH insufficiency (e.g., Dong et al., 2005; Gilbert and Sui, 2006; Opazo et al., 2008; Vara et al., 2002). Field potentials have been recorded following thyroid disruption both in vivo and in vitro, at two discrete hippocampal synaptic regions, area CA1 and the dentate gyrus. Excitatory and inhibitory synaptic transmission are assessed by recording electrical field potentials (voltage changes across large populations of neurons) across a monosynaptic circuit (e.g. axons from cortical neurons that synapse on dentate gyrus granule cells) in response to electrical pulses delivered to the incoming pathway (Gilbert and Burdette, 1995).
The synapses in this region of the brain are also intensely studied as they are imbued with a capacity for use-dependent plasticity, the best studied model being long-term potentiation (LTP). LTP is a model of information acquisition (learning) and storage (memory) at the synaptic level. It is induced by applying trains of stimulus pulses at high frequencies to the incoming pathway of the monosynaptic circuit and measuring the amplitude of the induced change in synaptic responsiveness that persists for hours, and in some instances days to weeks (Malenka and Nicoll, 1999; Martinez and Derrick, 1996; Gilbert and Burdette, 1995). The induction of LTP is believed to emulate, both at the synaptic and molecular level, the coincident firing of large numbers of neurons that are engaged during a learning event. The persistence of LTP emulates the duration of the memory of that learning event.
Field potentials are recorded from slices of hippocampus taken from exposed animals, or from indwelling electrodes placed within the appropriate hippocampal field. One electrode is placed in the afferent fiber pathway (e.g., perforant path for dentate gyrus, Schaeffer collaterals for CA1 region) and a brief electrical pulse applied to stimulate these axons. A second electrode is placed in the synaptic or cell body region to record the activity evoked by the incoming pulse. Electrodes are placed visually according to established landmarks in in vitro preparations, and acccording to stereotaxic coordinates for in vivo preparations. Once accurately placed, a series of stimulus pulses at increasing stimulus current intensities are applied to the input pathway, and the response evoked in the receiving neuronal population is recorded.
Excitatory Synaptic Transmission: Two measures, the excitatory postsynaptic potential (EPSP) and the population spike are derived from the compound field potential in response to a series of single pulse stimulations applied at increasing stimulus strengths. The function described by the relationship of current strength (input) and evoked response (output), the I-O curve is the measure of excitatory synaptic transmission.
Inhibitory Synaptic Transmission: Pairs of stimulus pulses delivered in close temporal proximity is used to probe the integrity of inhibitory synaptic transmission. The response evoked by the second pulse of the pair at brief intervals (<30msec) arrives during the activation of feedback inhibitory loops in the hippocampus. An alteration in the degree of suppression to the 2nd pulse of the pair reflects altered inhibitory synaptic function.
Long Term Potentiation (LTP): Synaptic plasticity in the form of LTP is assessed by delivering trains of high frequency stimulation to induce a prolonged augmentation of synaptic responsivity. Probe stimuli at mid-range stimulus strenghts are delivered before and after application of LTP-inducing trains. The degree of increase in EPSP and PS amplitude to the probe stimulus after train application, and the longevity of that induced enhancement are metrics of LTP. Additionally, contrasting I-O functions of excitatory synaptic transmission before and after (1-5 hours) LTP is induced is also a common measure of induced LTP.
Assays of this type are fit for purpose, have been well accepted in the literature, and are reproducible across laboratories. The assay directly measures the key event of altered neurophysiological function.

Taxonomic applicability:
The majority of evidence for this key event come from work in rodent species (i.e., rat, mouse). there is a moderate amount of evidence from other species.

References:
Dong, J., H. Yin, et al. (2005). "Congenital iodine deficiency and hypothyroidism impair LTP and decrease C-fos and C-jun expression in rat hippocampus." Neurotoxicology 26(3): 417-26.
Gilbert, M.E. and Burdette, L.J. (1995). Hippocampal Field Potentials: A Model System to Characterize Neurotoxicity. In Neurotoxicology: Approaches and Methods. L.W Chang and W. Slikker (Eds). Academic Press:New York, 183-204.
Gilbert, M. E. and L. Sui (2006). "Dose-dependent reductions in spatial learning and synaptic function in the dentate gyrus of adult rats following developmental thyroid hormone insufficiency." Brain Res 1069(1): 10-22.
Malenka RC, Nicoll RA (1999) Long-term potentiation--a decade of progress? Science, 285:1870-1874.
Martinez, J.L. and Derrick, B.E. (1996). Long term potentiation and learning. Annual Review of Psychology, 47,173-203.
Opazo MC, Gianini A, Pancetti F, Azkcona G, Alarcón L, Lizana R, Noches V, Gonzalez PA, Marassi MP, Mora S, Rosenthal D, Eugenin E, Naranjo D, Bueno SM, Kalergis AM, Riedel CA (2008), Maternal hypothyroxinemia impairs spatial learning and synaptic nature and function in the offspring. Endocrinology 149:5097-5106.
Vara H, et al. Thyroid hormone regulates neurotransmitter release in neonatal rat hippocampus. Neuroscience 2002, 110(1), 19-28.